MLLT3: pathway-derived functional interactions
Reactome functional interaction network. Organism: Homo sapiens.

- MLLT3 is acted on by [catalysis, same complex, shared input] CCNK, CCNT1, CCNT2, CDK9.
- MLLT3 is functionally linked, without direction, to [same complex, shared input] AFF4, CCNH, CDC73, CDK7, CTDP1, CTR9, EAF1, EAF2, ELL, ELOA, ELOA2, ELOB, ELOC, ERCC2, ERCC3, GTF2F1, GTF2F2, GTF2H1, GTF2H2, GTF2H3, GTF2H4, GTF2H5, IWS1, LEO1, MLLT1, MNAT1, NELFA, NELFB, NELFCD, NELFE, PAF1, POLR2A, POLR2B, POLR2C, POLR2D, POLR2E, POLR2F, POLR2G, POLR2H, POLR2I, POLR2J, POLR2K, POLR2L, RTF1, SKIC8, SSRP1, SUPT16H, SUPT4H1, SUPT5H, SUPT6H, TCEA1.
- MLLT3 is functionally linked, without direction, to [shared input] NCBP1, NCBP2.